glycogen-M02
Metabolism Regulation Maps. Organism: Homo sapiens.

Interactions:
1. Epinephrine [EXTRACELLULAR SPACE] + ADRB2 [PLASMA MEMBRANE] => ADRB2:Epinephrine [PLASMA MEMBRANE]
2. GTP [PLASMA MEMBRANE] + G protein (GNB:GNG:GDP:GNA) [PLASMA MEMBRANE] => GDP [PLASMA MEMBRANE] + GNG:GNB [PLASMA MEMBRANE] + GNA:GTP [PLASMA MEMBRANE] (catalysed by ADRB2:Epinephrine [PLASMA MEMBRANE])
3. ADCY [PLASMA MEMBRANE] + GNA:GTP [PLASMA MEMBRANE] => ADCY:GNA:GTP [PLASMA MEMBRANE]
4. ATP [CYTOPLASM] => PPi [CYTOPLASM] + cAMP [CYTOPLASM] (catalysed by ADCY:GNA:GTP [PLASMA MEMBRANE])
5. cAMP [CYTOPLASM] + 2xPKA reg:2xPKA cat [PLASMA MEMBRANE] => cAMP:2xPKA reg:2xPKA cat [PLASMA MEMBRANE]
6. cAMP:2xPKA reg:2xPKA cat [PLASMA MEMBRANE] => 2xPKA reg:cAMP [PLASMA MEMBRANE] + PKA cat {active} [CYTOPLASM]
7. PHK:CALM (PHKG1:Calmodulin {Ca2+}:PHKB:PHKA1) [CYTOPLASM] => PHK:CALM (PHKB {phosphorylated}:PHKG1:Calmodulin {Ca2+}:PHKA1 {phosphorylated}) [CYTOPLASM] (catalysed by PKA cat {active} [CYTOPLASM])
8. PHK:CALM (PHKB {phosphorylated}:PHKG1:Calmodulin {Ca2+}:PHKA1 {phosphorylated}) [CYTOPLASM] => PHKG1 [CYTOPLASM] + PHK:CALM (PHKA1 {phosphorylated}:PHKB {phosphorylated}:Calmodulin {Ca2+}) [CYTOPLASM]
9. 2xPYGM [CYTOPLASM] => 2xPYGM {phosphorylated} [CYTOPLASM] (catalysed by PHKG1 [CYTOPLASM])
10. glucose (N:n+1) [CYTOPLASM] => alpha-D-glucose-1P [CYTOPLASM] + glucose (N:n) [CYTOPLASM] (catalysed by 2xPYGM {phosphorylated} [CYTOPLASM])
11. 2xPYGM {phosphorylated} [CYTOPLASM] => 2xPYGM [CYTOPLASM] (catalysed by PPP1 [CYTOPLASM])
12. UDP-D-glucose [CYTOPLASM] + glucose (N:n) [CYTOPLASM] => glucose (N:n+1) [CYTOPLASM] (catalysed by GYS1 [CYTOPLASM])
13. UTP [CYTOPLASM] + alpha-D-glucose-1P [CYTOPLASM] => Pi [CYTOPLASM] + UDP-D-glucose [CYTOPLASM] (catalysed by UGP2 [CYTOPLASM])
14. INS [EXTRACELLULAR SPACE] + INSR [PLASMA MEMBRANE] => INSR {phosphorylated}:INS [PLASMA MEMBRANE]
15. IRS [CYTOPLASM] + INSR {phosphorylated}:INS [PLASMA MEMBRANE] => INS:INSR:IRS1 (IRS {phosphorylated}:INSR {phosphorylated}:INS) [PLASMA MEMBRANE]
16. INS:INSR:IRS1 (IRS {phosphorylated}:INSR {phosphorylated}:INS) [PLASMA MEMBRANE] => INSR {phosphorylated}:INS [PLASMA MEMBRANE] + IRS {phosphorylated} [CYTOPLASM]
17. PI3K [CYTOPLASM] + IRS {phosphorylated} [CYTOPLASM] => IRS1:PI3K (PI3K:IRS {phosphorylated}) [CYTOPLASM]
18. PI(4,5)P2 [PLASMA MEMBRANE] => PI(3,4,5)P3 [PLASMA MEMBRANE] (catalysed by IRS1:PI3K (PI3K:IRS {phosphorylated}) [CYTOPLASM])
19. PI(3,4,5)P3 [PLASMA MEMBRANE] + PDPK1 [CYTOPLASM] => PDK1:PIP3 (PI(3,4,5)P3:PDPK1) [PLASMA MEMBRANE]
20. PI(3,4,5)P3 [PLASMA MEMBRANE] + AKT1 [CYTOPLASM] => AKT1:PIP3 (AKT1:PI(3,4,5)P3) [PLASMA MEMBRANE]
21. AKT1:PIP3 (AKT1:PI(3,4,5)P3) [PLASMA MEMBRANE] => AKT1:PIP3 (AKT1 {phosphorylated}:PI(3,4,5)P3) [PLASMA MEMBRANE] (catalysed by PDK1:PIP3 (PI(3,4,5)P3:PDPK1) [PLASMA MEMBRANE])
22. GSK3B [CYTOPLASM] => GSK3B {phosphorylated} [CYTOPLASM] (catalysed by AKT1:PIP3 (AKT1 {phosphorylated}:PI(3,4,5)P3) [PLASMA MEMBRANE])
23. GYS1 [CYTOPLASM] => GYS1 {phosphorylated} [CYTOPLASM] (catalysed by GSK3B [CYTOPLASM])
24. GYS1 {phosphorylated} [CYTOPLASM] => GYS1 [CYTOPLASM] (catalysed by PPP1 [CYTOPLASM])
25. Ca2+ [CYTOPLASM] + PHK:CALM (PHKG1:PHKB:PHKA1:Calmodulin) [CYTOPLASM] => PHK:CALM (PHKG1:Calmodulin {Ca2+}:PHKB:PHKA1) [CYTOPLASM]

Genes: PHKG1, PHKB, PHKA1, ADRB2, INSR, INS, IARS1, AKT1, PDPK1, GSK3B, GYS1, UGP2, PYGM

Small molecules and drugs: cAMP, Epinephrine, GDP, GTP, PI(3,4,5)P3, PI(4,5)P2, glucose (N:n+1), glucose (N:n), UDP-D-glucose, alpha-D-glucose-1P, UTP, Pi, Ca2+, ATP, PPi